Organism: Mycobacterium bovis (strain BCG / Tokyo 172 / ATCC 35737 / TMC 1019)

Member: Mycobacterial beta-ketoacyl-[acyl-carrier-protein] synthase III, gene fabH (JTY_0547), UniProt C1AKL3, EC 2.3.1.301
  dodecanoyl-CoA + malonyl-[ACP] + H(+) => 3-oxotetradecanoyl-[ACP] + CO2 + CoA [RHEA:43640]
  Location: Cytoplasm
  Function: Catalyzes the condensation reaction of fatty acid synthesis by the addition to an acyl acceptor of two carbons from malonyl-ACP. Catalyzes the first condensation reaction which initiates fatty acid synthesis and may therefore play a role in governing the total rate of fatty acid production. Possesses both acetoacetyl-ACP synthase and acetyl transacylase activities. Its substrate specificity determines the biosynthesis of branched-chain and/or straight-chain of fatty acids.
  Evidence for the pathway: by sequence model

Pathway: mycolic acid biosynthesis (lipid metabolism) in Mycobacterium bovis (strain BCG / Tokyo 172 / ATCC 35737 / TMC 1019).
